Causal activity model. Organism: Mus musculus.

1. RNA binding, enabled by Hnrnpu (part of ribonucleoprotein complex) [physical interaction: PMID 25921091]
   input: Lncbate1 (part of ribonucleoprotein complex) [PMID 25921091]
   is causally upstream of or within, positive effect (+) step 3 (mRNA metabolic process) [mutant phenotype: PMID 25921091]

2. protein binding, enabled by Lncbate1 (part of ribonucleoprotein complex) [physical interaction: PMID 25921091]
   input: Hnrnpu (part of ribonucleoprotein complex) [PMID 25921091]
   is causally upstream of or within, positive effect (+) step 3 (mRNA metabolic process) [mutant phenotype: PMID 25921091]

3. mRNA metabolic process
   part of: gene expression (part of brown fat cell differentiation) [PMID 25921091]

4. activity of Lncbate1 [mutant phenotype: PMID 25921091]
   is causally upstream of or within, positive effect (+) adaptive thermogenesis [mutant phenotype: PMID 25921091]
Other statements:
- Lncbate1 (located in cytosol) [direct assay: PMID 25921091]
- Lncbate1 (located in nucleus) [direct assay: PMID 25921091]

Gene products: Hnrnpu, Lncbate1

Model: mouse Lncbate1, Hnrnpu in brown fat cells